A drug

Properties
- Formula: C15H25NO3. HCl
- Exact mass: 303.1601
- Mol weight: 303.8248

Efficacy
- Antidiabetic, Antidyslipidemia (hyperlipoproteinemic)

Targets
- ADRB2

Pathways of the targets
- Calcium signaling pathway (hsa04020)
- Neuroactive ligand-receptor interaction (hsa04080)

Interactions
- Drug interaction

Class
- Cardiovascular agent
- DG01466  Adrenergic receptor antagonist
- DG01464  beta-Adrenergic receptor antagonist
- DG01462  beta2-Adrenergic receptor antagonist

This drug is Butoxamine hydrochloride (USAN).
KEGG drug D03198

Classification
- Target-based classification of drugs > G Protein-coupled receptors > Rhodopsin family > Adrenaline > ADRB2

Cross-references
- CAS: 5696-15-1
- PubChem: 17397352
- ChEMBL: CHEMBL2218856
- LigandBox: D03198
- NIKKAJI: J349.755K
